One subsystem of OptFlux repository model iVW583, a genome-scale metabolic model of an organism that the file does not name: 2 reactions and 1 gene.

reaction | equation | compartment | EC | gene rule | PMID
biphenyl-2,3-diol 1,2-dioxygenase | BPHENYL2OL + O2 → HOPHENYL2E | cytoplasm | 1.13.11.39 | Contig1148.orf2 | -
biphenyl-2,3-diol 1,2-dioxygenase | HCLBPHENYL + O2 → HOCLPHENYL | cytoplasm | 1.13.11.39 | Contig1148.orf2 | -

Subsystem: Biphenyl degradation